Aldh5 (MGI:MGI:99596)
Organism: Mus musculus
Type: Gene Ontology causal activity model

Annotated activities:
- Aldh5 has 3-chloroallyl aldehyde dehydrogenase activity [direct assay: PMID 6543304]